TSC13 (SGD:S000002173)
Organism: Saccharomyces cerevisiae S288C
Type: Gene Ontology causal activity model

Annotated activities:
- TSC13 acts in very long-chain fatty acid metabolic process [mutant phenotype: PMID 11113186]
- TSC13 has oxidoreductase activity [mutant phenotype: PMID 11113186]
Other statements:
- TSC13 (located in endoplasmic reticulum membrane) [direct assay: PMID 11113186]
- TSC13 (located in endoplasmic reticulum) [high throughput direct assay: PMID 26928762]
- TSC13 (located in mitochondrion) [high throughput direct assay: PMID 14576278]